Glutamate metabolism in Homo sapiens
Subsystem of RECON1, a genome-scale metabolic model of Homo sapiens. It holds 12 reactions and 15 genes.

- 2-Oxoglutarate + L-Alanine ⇌ L-Glutamate + Pyruvate in the cytosol. L-alanine transaminase (EC 2.6.1.2), encoded by GPT2 or GPT. Rhea 19453, 19455; KEGG R00258; MetaNetX MNXR95698.
- ATP + L-Glutamate + Ammonium → ADP + L-Glutamine + H+ + Phosphate in the cytosol. Glutamine synthetase (EC 6.3.1.2), encoded by GLUL or LGSN. Rhea 16172, 16171; KEGG R00253; MetaNetX MNXR100024.
- L-Glutamate + H+ → 4-Aminobutanoate + CO2 in the cytosol. Glutamate Decarboxylase (EC 4.1.1.15), encoded by GAD2 or GAD1 or GAD1. Rhea 17787, 17785; KEGG R00261; MetaNetX MNXR95942.
- 2 ATP + Bicarbonate + Ammonium → 2 ADP + Carbamoyl phosphate + 2 H+ + Phosphate in the mitochondria. Carbamoyl-phosphate synthase (ammonia) (mitochondria (EC 6.3.4.16, 6.3.5.5), encoded by CPS1 or CPS1. Rhea 18029, 18032; KEGG R07641; MetaNetX MNXR96486.
- L-Glutamine + H2O → L-Glutamate + Ammonium in the mitochondria. Glutaminase (mitochondrial) (EC 6.3.5.2, 4.3.3.6, 6.3.5.5, 1.4.7.1, 6.3.5.4, 3.5.1.2, 6.3.4.2, 1.4.1.13, 3.5.1.38), encoded by GLS2 or GLS2 or GLS. Rhea 15892, 15889; KEGG R00256; MetaNetX MNXR100030.
- 4-Aminobutanoate + 2-Oxoglutarate ⇌ L-Glutamate + Succinic semialdehyde in the mitochondria. 4-aminobutyrate transaminase, reversible (mitochondrial) (EC 2.6.1.19), encoded by ABAT or ABAT. Rhea 23353, 23352; KEGG R01648; MetaNetX MNXR95186.
- L-Glutamate + H2O + NAD+ ⇌ 2-Oxoglutarate + H+ + NADH + Ammonium in the mitochondria. Glutamate dehydrogenase, mitochondria (EC 1.4.1.3, 1.4.1.2, 1.4.1.4), encoded by GLUD1 or GLUD2. Rhea 15135, 15136; KEGG R00243; MetaNetX MNXR100085.
- L-Glutamate + H2O + NADP+ ⇌ 2-Oxoglutarate + H+ + NADPH + Ammonium in the mitochondria. Glutamate dehydrogenase (NADP), mitochondrial (EC 1.4.1.13, 1.4.1.3, 1.4.1.4), encoded by GLUD2 or GLUD1. Rhea 11613, 11614; KEGG R00248; MetaNetX MNXR100086.
- H2O + NAD+ + Succinic semialdehyde → 2 H+ + NADH + Succinate in the mitochondria. Succinate-semialdehyde:NAD+ oxidoreductase, mitochondria (EC 1.2.1.16, 1.2.1.24), encoded by ALDH5A1 or ALDH5A1. Rhea 13218, 13219; KEGG R00713; MetaNetX MNXR104540.
- Oxidized glutathione + H+ + NADPH → 2 Reduced glutathione + NADP+ in the cytosol. Glutathione oxidoreductase (EC 1.8.1.7), encoded by GSR. Rhea 11740, 11743; KEGG R00115; MetaNetX MNXR100098.
- Oxidized glutathione + H+ + NADPH → 2 Reduced glutathione + NADP+ in the mitochondria. Glutathione oxidoreductase (EC 1.8.1.7), encoded by GSR. Rhea 11740, 11743; KEGG R00115; MetaNetX MNXR100098.
- 1-Pyrroline-5-carboxylate + 2 H2O + NAD+ → L-Glutamate + H+ + NADH in the mitochondria. 1 pyrroline 5 carboxylate dehydrogenase  mitochondrial (EC 1.5.1.12, 1.2.1.88), encoded by ALDH4A1 or ALDH4A1. Rhea 16417, 16418; KEGG R00707; MetaNetX MNXR102301.